Reaction: L-dopa (MNXM279) = (S)-salsolinol (MNXM9366)
Not balanced or not checked.
Compounds:
- L-dopa (MNXM279; chebi:57504), C9H11NO4, charge 0, SMILES [NH3+][C@@H](CC1=CC=C(O)C(O)=C1)C(=O)[O-]
- (S)-salsolinol (MNXM9366; chebi:113), C10H13NO2, charge 0, SMILES C[C@@H]1NCCC2=C1C=C(O)C(O)=C2

The same reaction in each source database:
- KEGG: 3,4-Dihydroxy-L-phenylalanine <=> (-)-Salsolinol
- ModelSEED: L-Dopa = Salsolinol

Names: R08443

Source identifiers: KEGG R08443, ModelSEED rxn12089
MetaNetX MNXR111988
